Organism: Xanthomonas oryzae pv. oryzae (strain MAFF 311018)

Sub-pathway: 5-amino-1-(5-phospho-D-ribosyl)imidazole-4-carboxamide from 5-amino-1-(5-phospho-D-ribosyl)imidazole-4-carboxylate
Step 1 of 2: Phosphoribosylaminoimidazole-succinocarboxamide synthase, gene purC (XOO3829), UniProt Q2NYP3, EC 6.3.2.6
  5-amino-1-(5-phospho-D-ribosyl)imidazole-4-carboxylate + L-aspartate + ATP = (2S)-2-[5-amino-1-(5-phospho-beta-D-ribosyl)imidazole-4-carboxamido]succinate + ADP + phosphate + 2 H(+) [RHEA:22628]
  Evidence for the pathway: by sequence model

Sub-pathway: 5-formamido-1-(5-phospho-D-ribosyl)imidazole-4-carboxamide from 5-amino-1-(5-phospho-D-ribosyl)imidazole-4-carboxamide (10-formyl THF route)
Step 1 of 1: Bifunctional purine biosynthesis protein PurH, gene purH (XOO0506), UniProt Q2P866, EC 2.1.2.3, 3.5.4.10
  (6R)-10-formyltetrahydrofolate + 5-amino-1-(5-phospho-beta-D-ribosyl)imidazole-4-carboxamide = 5-formamido-1-(5-phospho-D-ribosyl)imidazole-4-carboxamide + (6S)-5,6,7,8-tetrahydrofolate [RHEA:22192]
  IMP + H2O = 5-formamido-1-(5-phospho-D-ribosyl)imidazole-4-carboxamide [RHEA:18445]
  Evidence for the pathway: by sequence model

Sub-pathway: IMP from 5-formamido-1-(5-phospho-D-ribosyl)imidazole-4-carboxamide
Step 1 of 1: Bifunctional purine biosynthesis protein PurH, gene purH (XOO0506), UniProt Q2P866, EC 2.1.2.3, 3.5.4.10
  (6R)-10-formyltetrahydrofolate + 5-amino-1-(5-phospho-beta-D-ribosyl)imidazole-4-carboxamide = 5-formamido-1-(5-phospho-D-ribosyl)imidazole-4-carboxamide + (6S)-5,6,7,8-tetrahydrofolate [RHEA:22192]
  IMP + H2O = 5-formamido-1-(5-phospho-D-ribosyl)imidazole-4-carboxamide [RHEA:18445]
  Evidence for the pathway: by sequence model

Sub-pathway: N(2)-formyl-N(1)-(5-phospho-D-ribosyl)glycinamide from N(1)-(5-phospho-D-ribosyl)glycinamide (formate route)
Step 1 of 1: Formate-dependent phosphoribosylglycinamide formyltransferase, gene purT (XOO3325), UniProt Q2P047, EC 6.3.1.21
  N(1)-(5-phospho-beta-D-ribosyl)glycinamide + formate + ATP => N(2)-formyl-N(1)-(5-phospho-beta-D-ribosyl)glycinamide + ADP + phosphate + H(+) [RHEA:24829]
  Function: Involved in the de novo purine biosynthesis. Catalyzes the transfer of formate to 5-phospho-ribosyl-glycinamide (GAR), producing 5-phospho-ribosyl-N-formylglycinamide (FGAR). Formate is provided by PurU via hydrolysis of 10-formyl-tetrahydrofolate.
  Evidence for the pathway: by sequence model

Sub-pathway: 5-amino-1-(5-phospho-D-ribosyl)imidazole from N(2)-formyl-N(1)-(5-phospho-D-ribosyl)glycinamide
Step 2 of 2: Phosphoribosylformylglycinamidine cyclo-ligase, gene purM (XOO1198), UniProt Q2P674, EC 6.3.3.1
  2-formamido-N(1)-(5-O-phospho-beta-D-ribosyl)acetamidine + ATP = 5-amino-1-(5-phospho-beta-D-ribosyl)imidazole + ADP + phosphate + H(+) [RHEA:23032]
  Location: Cytoplasm
  Evidence for the pathway: by sequence model

Pathway: IMP biosynthesis via de novo pathway (purine metabolism) in Xanthomonas oryzae pv. oryzae (strain MAFF 311018).
